Organism: Nitrosomonas europaea (strain ATCC 19718 / CIP 103999 / KCTC 2705 / NBRC 14298)

Sub-pathway: L-arginine from L-ornithine and carbamoyl phosphate
Step 1 of 3: Ornithine carbamoyltransferase, gene argF (NE1438), UniProt Q82UP4, EC 2.1.3.3
  carbamoyl phosphate + L-ornithine = L-citrulline + phosphate + H(+) [RHEA:19513]
  Location: Cytoplasm
  Function: Reversibly catalyzes the transfer of the carbamoyl group from carbamoyl phosphate (CP) to the N(epsilon) atom of ornithine (ORN) to produce L-citrulline.
  Evidence for the pathway: by sequence model
Step 2 of 3: Argininosuccinate synthase, gene argG (NE1437), UniProt Q82UP5, EC 6.3.4.5
  L-citrulline + L-aspartate + ATP = 2-(N(omega)-L-arginino)succinate + AMP + diphosphate + H(+) [RHEA:10932]
  Location: Cytoplasm
  Evidence for the pathway: by sequence model
Step 3 of 3: Argininosuccinate lyase, gene argH (NE1854), UniProt Q82TN0, EC 4.3.2.1
  2-(N(omega)-L-arginino)succinate = fumarate + L-arginine [RHEA:24020]
  Location: Cytoplasm
  Evidence for the pathway: by sequence model

Sub-pathway: L-ornithine and N-acetyl-L-glutamate from L-glutamate and N(2)-acetyl-L-ornithine (cyclic)
Step 1 of 1: Arginine biosynthesis bifunctional protein ArgJ, gene argJ (NE2213), UniProt Q82SU1, EC 2.3.1.35, 2.3.1.1
  N(2)-acetyl-L-ornithine + L-glutamate = N-acetyl-L-glutamate + L-ornithine [RHEA:15349]
  L-glutamate + acetyl-CoA = N-acetyl-L-glutamate + CoA + H(+) [RHEA:24292]
  Location: Cytoplasm
  Function: Catalyzes two activities which are involved in the cyclic version of arginine biosynthesis: the synthesis of N-acetylglutamate from glutamate and acetyl-CoA as the acetyl donor, and of ornithine by transacetylation between N(2)-acetylornithine and glutamate.
  Evidence for the pathway: by sequence model

Sub-pathway: N(2)-acetyl-L-ornithine from L-glutamate
Step 1 of 4: Arginine biosynthesis bifunctional protein ArgJ, gene argJ (NE2213), UniProt Q82SU1, EC 2.3.1.35, 2.3.1.1
  N(2)-acetyl-L-ornithine + L-glutamate = N-acetyl-L-glutamate + L-ornithine [RHEA:15349]
  L-glutamate + acetyl-CoA = N-acetyl-L-glutamate + CoA + H(+) [RHEA:24292]
  Location: Cytoplasm
  Function: Catalyzes two activities which are involved in the cyclic version of arginine biosynthesis: the synthesis of N-acetylglutamate from glutamate and acetyl-CoA as the acetyl donor, and of ornithine by transacetylation between N(2)-acetylornithine and glutamate.
  Evidence for the pathway: by sequence model
Step 2 of 4: Acetylglutamate kinase, gene argB (NE1005), UniProt Q820N1, EC 2.7.2.8
  N-acetyl-L-glutamate + ATP = N-acetyl-L-glutamyl 5-phosphate + ADP [RHEA:14629]
  Location: Cytoplasm
  Function: Catalyzes the ATP-dependent phosphorylation of N-acetyl-L-glutamate.
  Evidence for the pathway: by sequence model
Step 3 of 4: N-acetyl-gamma-glutamyl-phosphate reductase, gene argC (NE1482), UniProt Q82UK2, EC 1.2.1.38
  N-acetyl-L-glutamate 5-semialdehyde + phosphate + NADP(+) = N-acetyl-L-glutamyl 5-phosphate + NADPH + H(+) [RHEA:21588]
  Location: Cytoplasm
  Function: Catalyzes the NADPH-dependent reduction of N-acetyl-5-glutamyl phosphate to yield N-acetyl-L-glutamate 5-semialdehyde.
  Evidence for the pathway: by sequence model
Step 4 of 4: Acetylornithine aminotransferase, gene argD (NE1439), UniProt Q82UP3, EC 2.6.1.11
  N(2)-acetyl-L-ornithine + 2-oxoglutarate = N-acetyl-L-glutamate 5-semialdehyde + L-glutamate [RHEA:18049]
  Cofactors: pyridoxal 5'-phosphate
  Location: Cytoplasm
  Evidence for the pathway: by sequence model

Pathway: L-arginine biosynthesis (amino-acid biosynthesis) in Nitrosomonas europaea (strain ATCC 19718 / CIP 103999 / KCTC 2705 / NBRC 14298).
